NP260
organism not stated, Comparative Toxicogenomics Database, MeSH C000589285

Interactions in context:
- NP260 binds to and results in decreased activity of GABRA4 protein (PMID 24699182)
